mitochondrial inner membrane protein insertion complex
Organism: Saccharomyces cerevisiae S288C
Source: CYC2008 curated catalogue

Subunits:
1. MRS5
2. TIM18
3. TIM22
4. TIM54

Method: Affinity Capture-Western
References: PMID 10637294